Pathway figure: Integrative Physiological, Transcriptional, and Metabolic Analyses Provide Insights Into Response Mechanisms of Prunus persica to Autotoxicity Stress
Paper: Integrative Physiological, Transcriptional, and Metabolic Analyses Provide Insights Into Response Mechanisms of Prunus persica to Autotoxicity Stress. Wanqi Shen, et al. Front Plant Sci. 2021;12:794881. PMC8714634, F8

Caption: Schematic diagram of proposed metabolic pathways in peach roots in response to BA stress. Pathway was constructed based on the KEGG database and library reference. The abundances of DAMs and DEGs are shown by the heatmap at 0, 72, and 120 h post BA treatment. The color of the heatmap changed from green to red (blue to yellow), indicating that the abundances of DAMs (DEGs) ranging from low to high. INV, invertase; HK, hexokinase; GPI, glucose-6-phosphate isomerase; PFK, 6-phosphofructokinase; ALD, fructose-bisphosphate aldolase; PGAM, 2,3-bisphosphoglycerate-dependent phosphoglycerate mutase; PYK, pyruvate kinase; PDH, pyruvate decarboxylase; CS, citrate synthase; ACO, aconitate hydratase; IDH, isocitrate dehydrogenase; OGDH, 2-oxoglutarate dehydrogenase; LSC, succinyl-coA synthetase; SDH, succinate dehydrogenase; FUM, fumarate hydratase; MDH, malate dehydrogenase; PYKA, phosphoenolpyruvate carboxykinase.
